Possible Homo sapiens genes, matched automatically to the figure's text: TG, CROT, ELOVL6, FASN, CS, PPARA, PPARG

Caption: Rats were fed a lactalbumin control diet with no added cholesterol (CNC); a lactalbumin control diet with 2% added cholesterol (CC); a diet containing 50% protein from cooked sea cucumber meal (CS50); one containing 50% protein from oven-cooked sea cucumber (OS50); or one containing 50% protein from lyophilized washed sea cucumber meal (LWS50) for 16 days. Livers were collected to analyze mRNA expression. Gene expression was determined by RT-PCR analysis. Data were normalized to actin mRNA and fold-change are shown as the mean (n=5) ± SEM. Different letters within individual bar graphs indicate statistical difference (p<0.05). Schematically, increased cellular cholesterol levels leads to decreased cholesterol biosynthesis through the 3-Hydroxy-3-methylglutaryl CoA reductase (HMGCR) pathway and increased cholesterol efflux through the ATP-binding cassette transporter A1 and G1(ABCA1, ABCG1). In hepatocytes cholesterol elimination through the bile is mediated by Cholesterol 7 alpha-hydroxylase (CYP7A1). Excess of free cholesterol can be converted to their oxidized-derivatives the oxysterols, which are the natural ligands of the nuclear receptor Liver X receptor (LXR). LXR regulate the expression of ABCA1, ABCG1 and other enzymes involved in lipogenesis. High density lipoproteins (HDL) can be directly and selectively taken up by the liver via SCARB1. In hepatocytes, excess of lipids can be secreted via apolipoprotein-B (APOB)-containing lipoproteins (very low density lipoprotein [VLDL]). Triglycerides are synthesized from citrate through different enzymes including Acetyl-CoA carboxylase (ACC1) and fatty acid synthase (FASN) through the de novo fatty acid synthesis pathway. The carnitine acyltransferase (CROT) and carnitine palmitoyltransferase (CPT 1A) provide crucial steps in the transport of long fatty acids from the peroxisomes and to the mitochondria, respectively, regulating fatty acid oxidation. The peroxisome proliferator-activated receptors (PPARs) and their cofactors (PPARGC1A and PPARGC1B) can regulate different aspects of lipid and glucose metabolism. The sterol regulatory element binding proteins (SREBPs) can regulate cholesterol homeostasis (SREBP2) and fatty acid biosynthesis (SREBP1c).The carbohydrate-responsive element-binding protein (ChREBP) can regulate glycolysis and de novo fatty acid synthesis in the liver.
Paper: Diets Containing Sea Cucumber (Isostichopus badionotus) Meals Are Hypocholesterolemic in Young Rats. Leticia Olivera-Castillo, et al. PLoS One. 2013;8(11):e79446. PMC3834158, F4
Pathway figure: Diets Containing Sea Cucumber (Isostichopus badionotus) Meals Are Hypocholesterolemic in Young Rats
